Reaction: 6-deoxoteasterone [side 1] = 6-deoxoteasterone [side 2]
Mass and charge balanced. Transport between compartments.

The same reaction in each source database:
- ModelSEED: 6-Deoxoteasterone [inside] = 6-Deoxoteasterone [outside]

Names: TR_met621_c_m

Source identifiers: ModelSEED rxn32075
MetaNetX MNXR180095
